# EXP 3174
KEGG compound C15554

## Properties
- Formula: C22H21ClN6O2
- Exact mass: 436.1415
- Mol weight: 436.89

## Cross-references
- CAS: 124750-92-1
- PubChem: 17396546
- ChEBI: 74125
- NIKKAJI: J356.046E
